# FOXO1
Organism: Homo sapiens

Complexes listed under this subunit:
1. ETS1, FOXO1 [PDB; PDB:4lg0]
2. FOXO1-CEBPB: CEBPB, FOXO1 [SPIKE]
3. FOXO1 x2 [PDB; PDB:3coa, PDB:3co7, PDB:5dui, PDB:6lbi]
4. AKT1-FOXO1-WDFY2 complex: AKT1, FOXO1, WDFY2 [CORUM; PMID 18388859]